Protoheme biosynthesis in Synechococcus sp. (strain JA-3-3Ab) (Cyanobacteria bacterium Yellowstone A-Prime)

Class: Porphyrin-containing compound metabolism

Sub-pathway: protoheme from protoporphyrin-IX
Step 1 of 1: Ferrochelatase, gene hemH (CYA_1034), UniProt Q2JVK5, EC 4.98.1.1
  heme b + 2 H(+) = protoporphyrin IX + Fe(2+) [RHEA:22584]
  Location: Cytoplasm
  Evidence for the pathway: by sequence model
